One subsystem of Haecon_GEMv05, a genome-scale metabolic model of Haemonchus contortus: 13 reactions and 9 genes.

reaction | equation | compartment | EC | gene rule | PMID
M4A Transamidase, Endoplasmic Reticulum | glycophosphatidylinositol-(GPI)-anchored-protein-precursor + Mannosyl-3-(Phosphoethanolaminyl-Mannosyl)-Glucosaminyl-Acylphosphatidylinositol (M4A)) => gpi_sig + Mannosyl-3-(Phosphoethanolaminyl-Mannosyl)-Glucosaminyl-Acylphosphatidylinositol-Protein (M4A) | endoplasmic reticulum | 1.4.3.14 | V3C99_002506 and V3C99_006324 and V3C99_006331 and V3C99_009664 | 10727241, 11483512, 12802054, 15208306, 9356492, 9468317
Phosphatidylinositol-3,4-Bisphosphate 4-Phosphatase | H2O + phosphatidylinositol-4,5-bisphosphate <=> 1-phosphatidyl-1D-myo-inositol-5-phosphate + Pi | nucleus | 3.1.3.66 | - | 11756679, 7556092, 7567999, 9295334, 9356448
Phosphatidylinositol-3,4,5-Trisphosphate 3-Phosphatase | 1-phosphatidyl-1D-myo-inositol-5-phosphate + H2O => PI pool + Pi | nucleus | 3.1.3.67 | - | 7556092, 9367831
Phosphatidylinositol 3-Kinase | 1-phosphatidyl-1D-myo-inositol-5-phosphate + ATP => ADP + H+ + phosphatidylinositol-3,5-bisphosphate | nucleus | 2.7.1.137 | V3C99_017290 | 10358929, 11493657, 9043658, 9211928
1-Phosphatidylinositol 4-Kinase | 1-phosphatidyl-1D-myo-inositol-5-phosphate + ATP => ADP + H+ + phosphatidylinositol-4,5-bisphosphate | Golgi apparatus | 2.7.1.67 | V3C99_000358 | 10358929, 11493657, 7961848, 9211928
Phosphatidylinositol 3-Kinase | 1-phosphatidyl-1D-myo-inositol-5-phosphate + ATP => ADP + H+ + phosphatidylinositol-4,5-bisphosphate | endoplasmic reticulum | 2.7.1.137 | V3C99_000358 | 10358929, 11493657, 9043658, 9211928
1-Phosphatidylinositol-4-Phosphate 5-Kinase | ATP + 1-phosphatidyl-1D-myo-inositol-3-phosphate => ADP + H+ + phosphatidylinositol-3,5-bisphosphate | Golgi apparatus | 2.7.1.68 | V3C99_004077 | 10231032, 10358929, 11493657, 9211928
1-Phosphatidylinositol-4-Phosphate 5-Kinase | ATP + phosphatidylinositol-3,5-bisphosphate => ADP + H+ + phosphatidylinositol-3,4,5-trisphosphate | Golgi apparatus | 2.7.1.68 | V3C99_004077 | 10231032, 10358929, 11493657, 9211928
1-Phosphatidylinositol-4-Phosphate 5-Kinase | 1-phosphatidyl-1D-myo-inositol-3-phosphate + ATP => ADP + H+ + phosphatidylinositol-3,5-bisphosphate | nucleus | 2.7.1.68 | - | 10231032, 10358929, 11493657, 9211928
1-Phosphatidylinositol-4-Phosphate 5-Kinase | 1-phosphatidyl-1D-myo-inositol-3-phosphate + ATP => ADP + H+ + phosphatidylinositol-3,5-bisphosphate | endoplasmic reticulum | 2.7.1.68 | V3C99_001129 | 10231032, 10358929, 11493657, 9211928
1-Phosphatidylinositol-4-Phosphate 5-Kinase | ATP + phosphatidylinositol-3,5-bisphosphate => ADP + H+ + phosphatidylinositol-3,4,5-trisphosphate | endoplasmic reticulum | 2.7.1.68 | V3C99_001129 | 10231032, 10358929, 11493657, 9211928
Phosphatidylinositol-3,4-Bisphosphate 4-Phosphatase | H2O + phosphatidylinositol-4,5-bisphosphate <=> Pi + 1-phosphatidyl-1D-myo-inositol-5-phosphate | mitochondria | 3.1.3.66 | V3C99_004091 | 11756679, 7556092, 7567999, 9295334, 9356448
1-Phosphatidylinositol 4-Kinase | ATP + 1-phosphatidyl-1D-myo-inositol-5-phosphate => ADP + H+ + phosphatidylinositol-4,5-bisphosphate | mitochondria | 2.7.1.67 | V3C99_000358 | 10358929, 11493657, 7961848, 9211928

Genes: V3C99_002506, V3C99_006324, V3C99_006331, V3C99_009664, V3C99_004091, V3C99_004077, V3C99_001129, V3C99_000358, V3C99_017290

Subsystem: Phosphatidylinositol phosphate metabolism